Organism: Homo sapiens
Source: CollecTRI2
Regulator class: candidate transcription cofactor
Content: signed links from curated resources and from text mining of abstracts (ExTRI2); counts in brackets are statements of an increase or a decrease

Activated targets (9):
- AKT1 (AKT serine/threonine kinase 1): ExTRI2 (2 up, 0 down); PMID 29143985, 35932265
- CCL5 (C-C motif chemokine ligand 5): ExTRI2; PMID 33811432
- CCND1 (cyclin D1): ExTRI2; PMID 35932265
- CDK1 (cyclin dependent kinase 1): ExTRI2; PMID 35932265
- CDK4 (cyclin dependent kinase 4): ExTRI2; PMID 35932265
- ELN (elastin): ExTRI2; PMID 32843132
- ICAM1 (intercellular adhesion molecule 1): ExTRI2; PMID 33811432
- VCAM1 (vascular cell adhesion molecule 1): ExTRI2; PMID 33811432
- ZNF528 (zinc finger protein 528): ExTRI2; PMID 32722848

Repressed targets (3):
- BCL2 (BCL2 apoptosis regulator): ExTRI2; PMID 33294298
- SMAD3 (SMAD family member 3): ExTRI2; PMID 28962279
- SMAD7 (SMAD family member 7): ExTRI2 (0 up, 2 down); PMID 33294298, 28962279

Targets with no sign in the literature, given a positive sign by the database's default rules (8):
- COL1A1 (collagen type I alpha 1 chain): ExTRI2; PMID 15788405, 33543230
- MMP1 (matrix metallopeptidase 1): ExTRI2; PMID 25199469
- MMP14 (matrix metallopeptidase 14): ExTRI2; PMID 25199469
- MMP2 (matrix metallopeptidase 2): ExTRI2; PMID 25199469
- MMP3 (matrix metallopeptidase 3): ExTRI2; PMID 25199469
- RUNX2 (RUNX family transcription factor 2): ExTRI2; PMID 25199469
- SGK1 (serum/glucocorticoid regulated kinase 1): ExTRI2; PMID 37079269
- TGFB1 (transforming growth factor beta 1): ExTRI2; PMID 25199469

Regulator: COL1A2 (collagen type I alpha 2 chain)
